MTOR Signaling: Emerging Role of Cyclic Nucleotide-Dependent Protein Kinases and Implications for Cardiometabolic Disease
Regulation of mTOR Signaling: Emerging Role of Cyclic Nucleotide-Dependent Protein Kinases and Implications for Cardiometabolic Disease. Fubiao Shi, et al. Int J Mol Sci. 2023 Jul;24(14):11497. PMC10380887, F1

mTOR signaling network and cyclic nucleotide-dependent protein kinase pathway. Insulin acts through the PI3K pathway and leads to signaling cascades that further activate mTORC1 and mTORC2. Upstream regulators converge at the TSC complex to either activate or inhibit mTORC1 activity. The RAG GTPases are the key component of the amino acid sensing machinery. The second messenger signaling including cAMP and cGMP pathways regulates mTOR activity through both direct and indirect mechanisms. Abbreviations: mTOR: mechanistic target of rapamycin; RAPTOR: regulatory-associated protein of mTOR; RICTOR: rapamycin-insensitive companion of mTOR; DEPTOR: DEP domain-containing mTOR-interacting protein; mLST8: mammalian lethal with SEC13 protein 8; PRAS40: proline-rich AKT substrate of 40 kDa; mSIN1: mammalian stress-activated protein kinase-interaction protein 1; PROTOR: protein observed with RICTOR; TSC1/2: tuberous sclerosis complex 1/2; RHEB: Ras homolog mTORC1 binding; RAGs: Ras-related GTPases; IRS: insulin receptor substrate; PI3K: phosphoinositide 3-kinase; PIP3: phosphatidylinositol 3,4,5-triphosphate; PTEN: phosphatase and tensin homolog; PDK1: phosphoinositide-dependent protein kinase 1; GRB10: growth factor receptor bound protein 10; AKT: protein kinase B; ERK: extracellular signal-regulated kinase; RSK: ribosomal S6 kinase 1; TNF: tumor necrosis factor; IKKβ: inhibitor of nuclear factor kappa-B kinase subunit beta; AMPK: AMP-activated protein kinase; WNT: wingless and lnt-1; GSKβ: glycogen synthase kinase 3β; REDD1: regulated in development and DNA damage responses 1; p38 MAPK: p38 mitogen-activated protein kinases; MK2: MAPK activated protein kinase 2; ROS: reactive oxygen species; NO: nitric oxide; ANP: atrial natriuretic peptide; BNP: B-type natriuretic peptide; GPCR: G protein-coupled receptor; GC: guanylyl cyclase: sGC: soluble guanylyl cyclase; cAMP: cyclic adenosine monophosphate; cGMP: cyclic guanosine monophosphate; PKA: cAMP-dependent protein kinase; PKG: cGMP-dependent protein kinase; SIK3: salt-inducible kinase 3; PDEs: phosphodiesterases.

Possible Homo sapiens genes, matched automatically to the figure's text: GRB10, DEPTOR, PTEN, PDK1, TNF, TSC1, TSC2, RHEB, GC, SIK3
